DLG4: innate immunity interactions
Curated in InnateDB. Organism: Homo sapiens.

DLG4 interacts with ELAVL1 (physical association; DLG4 rna). anti bait coimmunoprecipitation, epithelial cell, cervical cancer cell line, PMID 19322201
DLG4 physically interacts with LRRC1 (physical interaction). gst pull down, PMID 11440998; two hybrid, PMID 11440998